lipoxin biosynthesis
Source: HumanCyc, through Pathway Commons. Organism: Homo sapiens.
Genes (5): ALOX12, ALOX15, ALOX15B, ALOX5, GPX4
Small molecules (12): (5S,15S)-5-hydroperoxy-15-HETE(1-); 15(S)-HETE(1-); 15(S)-HPETE(1-); 5(S)-HPETE(1-); acceptor; arachidonate; epi-leukotriene A4(1-); glutathionate(1-); glutathione disulfide(2-); hydrogen donor; lipoxin A4(1-); lipoxin B4(1-)
The pairs below are inferred automatically from reactions and complexes. Any citations are for those, not for the pair itself.

Network:
ALOX15B catalyses a step that precedes the step catalysed by ALOX15 [PMID 8376607]; GPX4 [PMID 1662607, 2501828, 8334154, 11839751, 17662651, 18570379].
ALOX5 catalyses a step that precedes the step catalysed by GPX4 [PMID 3006030, 3118366, 3164719, 6816802, 7476373, 8428933 and 2 more].
(5S,15S)-5-hydroperoxy-15-HETE(1-) is consumed under control of ALOX5 [PMID 8376607].
arachidonate is consumed under control of ALOX15B [PMID 1662607, 8334154, 11839751, 17662651, 18570379]; ALOX5 [PMID 2829172, 3006030, 3118366, 3164719].
15(S)-HPETE(1-) is consumed under control of ALOX15 [PMID 8376607]; GPX4.
5(S)-HPETE(1-) is consumed under control of ALOX5 [PMID 3164719, 11160764].
glutathionate(1-) is consumed under control of ALOX15 [PMID 8376607]; GPX4 [PMID 2501828, 6816802, 7476373, 8428933, 8605014, 10549853 and 9 more].
hydrogen donor is used to produce acceptor [PMID 3107223, 3931955, 6406469, 9378846, 10027795, 11050152 and 4 more].
epi-leukotriene A4(1-) is used to produce acceptor.
arachidonate is used to produce 15(S)-HPETE(1-) [PMID 11839751]; 5(S)-HPETE(1-) [PMID 2829172].
15(S)-HETE(1-) is used to produce (5S,15S)-5-hydroperoxy-15-HETE(1-).
15(S)-HPETE(1-) is used to produce 15(S)-HETE(1-), glutathione disulfide(2-).
5(S)-HPETE(1-) is used to produce epi-leukotriene A4(1-).
glutathionate(1-) is used to produce 15(S)-HETE(1-); glutathione disulfide(2-) [PMID 31912, 237878, 807573, 932033, 1569062, 2501828 and 29 more].
ALOX12 controls production of lipoxin B4(1-) [PMID 8250832].
ALOX15 controls production of 15(S)-HETE(1-), glutathione disulfide(2-) [PMID 8376607].
ALOX15B controls production of 15(S)-HPETE(1-) [PMID 11839751].
ALOX5 controls production of epi-leukotriene A4(1-) [PMID 3164719]; 5(S)-HPETE(1-) [PMID 2829172, 3164719]; lipoxin A4(1-), lipoxin B4(1-) [PMID 8376607].
GPX4 controls production of 15(S)-HETE(1-); glutathione disulfide(2-) [PMID 2501828, 6816802, 7476373, 8428933, 8605014, 10549853 and 9 more].
hydrogen donor reacts with epi-leukotriene A4(1-).
15(S)-HPETE(1-) reacts with glutathionate(1-).